Compound: Nonanoic acid
KEGG compound C01601
Also called: Nonanoate; Pelargonic acid

[Properties]
- Formula: C9H18O2
- Exact mass: 158.1307
- Mol weight: 158.24

[Classification]
- Lipids > FA  Fatty acyls > FA01 Fatty Acids and Conjugates > FA0101 Straight chain fatty acids

[Cross-references]
- CAS: 112-05-0
- PubChem: 4755
- ChEBI: 29019
- LIPIDMAPS: LMFA01010009
- KNApSAcK: C00030829
- PDB-CCD: KNA[PDBj]
- J-GLOBAL: J1.991G
